NAD(+) biosynthesis in Coxiella burnetii (strain RSA 493 / Nine Mile phase I)

Class: Cofactor biosynthesis

Sub-pathway: deamido-NAD(+) from nicotinate D-ribonucleotide
Step 1 of 1: Probable nicotinate-nucleotide adenylyltransferase, gene nadD (CBU_0556), UniProt Q83DY4, EC 2.7.7.18
  nicotinate beta-D-ribonucleotide + ATP + H(+) = deamido-NAD(+) + diphosphate [RHEA:22860]
  Evidence for the pathway: by sequence model
